uteroplacental insufficiency
Rattus norvegicus, PhosphoSitePlus disease-associated sites

Proteins with increased modification (4):
- Nr3c1 (nuclear receptor subfamily 3, group C, member 1): S232-p increased; PMID 16002560
- Irs1 (insulin receptor substrate 1): S612-p increased; PMID 16940436
- Mapk3 (mitogen activated protein kinase 3): T203-p increased; Y205-p increased; PMID 16940436
- Mapk1 (mitogen activated protein kinase 1): Y185-p increased; T183-p increased; PMID 16940436
